Curated chemical-gene interactions, Comparative Toxicogenomics Database
Organism: organism not stated

The compound results in decreased activity of protein:
- CPE, FURIN, PCSK1, PCSK2 (PMID 21540292)

The compound binds to protein:
- GAPDH (PMID 17154550)

Interactions in context:
- Copper results in increased oxidation of and results in increased degradation of [the compound binds to GAPDH protein] (PMID 17154550)

Compound: dopamine quinone (MeSH C104705)
